Relations of Homo sapiens AMDHD2 in HumanCyc, through Pathway Commons
These relations were computed from reaction records, so a cited paper may support only one of the underlying steps.

AMDHD2 catalyses a step that follows the step catalysed by GALK2; GNPNAT1.
AMDHD2 catalyses a step that precedes the step catalysed by ACSS1; ACSS2 [PMID 10843999, 12623130]; ACSS3; GNPNAT1 [PMID 18675810, 21073341, 22692205].
AMDHD2 controls consumption of N-acetyl-D-galactosamine 6-phosphate(2-).
AMDHD2 controls production of D-galactosamine 6-phosphate(1-).